# Aluminium sulfate
KEGG drug D07565
Also called: Stingose (TN)

Properties
Formula: 3SO4. 2Al
Exact mass: 341.8183
Mol weight: 342.16

Efficacy
Anti-infective (topical), Antiperspirant, Astringent

Cross-references
CAS: 10043-01-3
PubChem: 96024440
LigandBox: D07565
NIKKAJI: J368.995F
